lipid A (cpd40038) in ModelSEED biochemistry

formula C12H20N2O15P2R4, charge -2; SMILES *[NH2+][C@H]1[C@H](OC[C@H]2O[C@H](OP(=O)([O-])[O-])[C@H]([NH2+]*)[C@@H](O*)[C@@H]2O)O[C@H](CO)[C@@H](OP(=O)([O-])[O-])[C@@H]1O*

Synonyms: a lipid A-containing glycolipid

MetaCyc Lipid-A-containing-Glycolipids; ChEBI 58712

Consumed in:
- H+ + lipid A + a 1,2-diacyl-sn-glycero-3-phosphoethanolamine <=> lipid A 4'-(2-aminoethyl diphosphate) + a 1,2-diacyl-sn-glycerol (rxn53201)
- H+ + lipid A + a 1,2-diacyl-sn-glycero-3-phosphoethanolamine <=> lipid A 1-(2-aminoethyl diphosphate) + a 1,2-diacyl-sn-glycerol (rxn53202)
- Undecaprenyl phosphate alpha-L-Ara4N + lipid A <=> di-trans,poly-cis-Undecaprenyl phosphate + 4-amino-4-deoxy-beta-L-arabinopyranosyl-lipid A (rxn53203)